Glycogen biosynthesis in Histophilus somni (strain 2336) (Haemophilus somnus)

Class: Glycan biosynthesis

Member: 1,4-alpha-glucan branching enzyme GlgB, gene glgB (HSM_1368), UniProt B0UU89, EC 2.4.1.18
  Transfers a segment of a (1->4)-alpha-D-glucan chain to a primary hydroxy group in a similar glucan chain.
  Function: Catalyzes the formation of the alpha-1,6-glucosidic linkages in glycogen by scission of a 1,4-alpha-linked oligosaccharide from growing alpha-1,4-glucan chains and the subsequent attachment of the oligosaccharide to the alpha-1,6 position.
  Evidence for the pathway: by sequence model
Member: Glucose-1-phosphate adenylyltransferase, gene glgC (HSM_1366), UniProt B0UU87, EC 2.7.7.27
  alpha-D-glucose 1-phosphate + ATP + H(+) = ADP-alpha-D-glucose + diphosphate [RHEA:12120]
  Evidence for the pathway: by sequence model
